6-Thiourate (cpd16417) in ModelSEED biochemistry

formula C5H4N4O2S, charge 0, mass 184.0; SMILES O=c1[nH]c(=S)c2[nH]c(=O)[nH]c2[nH]1; InChIKey SXHQUGJSTGOXMD-UHFFFAOYSA-N

Synonyms: 6-Thiouric acid

KEGG C16613

Formed in:
- 2 H2O + 2 O2 + Mercaptopurine <=> 2 H2O2 + 6-Thiourate (rxn11763, EC 1.17.3.2)
- 2 H2O + 2 O2 + Thiopurine => 2 H2O2 + 6-Thiourate (rxn39890)